Regulon: TreR regulon
Organism: Bacillus clausii KSM-K16
Source: RegPrecise 3
Regulator type: Transcription factor
Regulation mode: repressor
Size: 3 genes in 2 operons
Method: comparative genomics reconstruction; positions are relative to the first gene's start codon
Biological process: Trehalose utilization
Effector: Trehalose-6-phosphate
Regulator family: GntR/Others
Regulator locus tag: ABC1265
Regulog: TreR - Bacillales

Regulated operons:
- treA-treR. Site: GAACTTGTATATACAAGTGT at -66 (score 6.1). Genes: treA (ABC1264): Trehalose-6-phosphate hydrolase (EC 3.2.1.93); treR (ABC1265): Trehalose operon transcriptional repressor, GntR family.
- treP. Sites: GTATTTGTATATACAGGTTA at -115 (score 5.3); ATATTTGTATATACAAATTC at -75 (score 5). Genes: treP (ABC1263): PTS system, trehalose-specific IIB component (EC 2.7.1.69) / PTS system, trehalose-specific IIC component (EC 2.7.1.69).
